Reaction: 3,3'-Diiodothyronine <-> 3,3'-Diiodothyronine (SABIO-RK)

Homo sapiens: enzyme, SLC7A5 (Q01650), SLC3A2 (P08195). Source: Thyroid hormone transport by the heterodimeric human system L amino acid transporter (PMID 11564694).
  - 3,3'-Diiodothyronine => 3,3'-Diiodothyronine; rate law Michaelis-Menten; recombinant; pH 7.5, 25 °C; concentration(3,3'-Diiodothyronine) 1e-08 to 1e-05 M, Km(3,3'-Diiodothyronine) 7.9e-06 M